Enzyme: mandelate racemase
EC 5.1.2.2
Class: Isomerases > Racemases and epimerases > Acting on hydroxy acids and derivatives
Systematic name: mandelate racemase

[Reaction]
  (S)-mandelate = (R)-mandelate

[Reactions in KEGG]
  (S)-4-Hydroxymandelate <=> (R)-4-Hydroxymandelate (R04161)
  (S)-Mandelate <=> (R)-Mandelate (R03791)

[Substrates]
  (S)-mandelate

[Products]
  (R)-mandelate

[Pathways]
  Aminobenzoate degradation (map00627)
  Microbial metabolism in diverse environments (map01120)

[Orthologs]
  mandelate racemase (mdlA, K01781)

[History]
  EC 5.1.2.2 created 1961

[References]
  GUNSALUS CF et al. The enzymatic conversion of mandelic acid to benzoic acid. III. Fractionation and properties of the soluble enzymes. J Bacteriol 66:548-53 (1953) PMID:13108854
